SIX5: pathway-derived functional interactions
Reactome functional interaction network. Organism: Homo sapiens.

- SIX5 acts on [expression control] AKIRIN2, ASXL1, BRCA1, CALCOCO1, CCDC146, CDK5, CIAO1, CRTC2, CSF2, CSNK2B, CTDP1, EGR1, ELOC, EMSY, ENY2, FBXL19, GRHL3, GSK3A, H3-3A, HIRA, HMBOX1, IFRD1, ING3, ING4, IRF2, KMT2D, LILRB1, MACC1, MAMSTR, MAX, MED11, MED15, MED27, MEF2C, MXI1, NEDD8, NFXL1, NME1, NR6A1, PHB1, PHF12, PPP1R13L, PPRC1, PRAME, RNF141, RSPH1, RUNX3, SETMAR, SIRT2, SMARCAL1, STAT5A, TBX5, TBX6, TCEANC2, TFF1, THAP11, THRAP3, TMEM115, TMEM127, TRAK2, TSC2, UNC45B, VPS72, WBP2, ZNF112, ZNF133, ZNF140, ZNF155, ZNF169, ZNF189, ZNF223, ZNF224, ZNF226, ZNF227, ZNF235, ZNF331, ZNF337, ZNF343, ZNF354A, ZNF354B, ZNF37A, ZNF420, ZNF436, ZNF444, ZNF565, ZNF569, ZNF605, ZNF689, ZNF74, ZNF749, ZSCAN22.